Regulon: EFG1 regulon (part 6 of 9)
Species: Candida albicans SC5314
Database: YEASTRACT+
Systematic name: CR_07890W_A
Product: KilA-N domain-containing central transcriptional regulator EFG1
Targets: 6173 genes: 676 with DNA binding evidence, 6166 with expression evidence, 669 with both
Sign: positive means that the factor raises the gene's expression

PST1, PST2, PTC8, PTK2, PTP1, PTP3, PUT1, PUT2, PUT3, PUT4, PXP2, PYC2, QDR1, QDR3, RAD1, RAD16, RAD51, RAD57, RAS1, RAS2, RAV2, RAX1, RAX2, RBD1, RBR1,
RBR2, RBT1, RBT4, RCT1, RDH54, RDI1, RDN5, RER2, REV3, RFX2, RGA2, RGT1, RHO1, RHO2, RHR2, RIB3, RIB4, RIB5, RIM101, RIM13, RIM21, RIM8, RNR22, ROB1, ROT2,
RPB7, RPL10A, RPL15A, RPL19A, RPL24A, RPL28, RPL3, RPP0, RPT6, RSN1, RSR1, RTA4, RTT109, RVS161, RVS167, SAC7, SAM2, SAM4, SAP10, SAP4, SAP5, SAP6, SAP9, SAP98, SAR1,
SBP1, SCR1, SCS7, SCT1, SCT2, SCW4, SDH1, SDS24, SEC1, SEC12, SEC13, SEC18, SEC23, SEC24, SEC6, SEC61, SEC62, SEC72, SEH1, SEO1, SET3, SFC1, SFH5, SFL2, SGS1,
SGT1, SGT2, SHA3, SHE3, SHP1, SIP5, SIR2, SIT1, SIZ1, SKN7, SLA1, SLD1, SLD5, KER1, SLN1, SLY41, SMF3, SMI1, SMP2, SNG3, SNG4, SNO1, SNQ2, SNZ1, SOD3,
SOD4, SOD5, SOD6, SOG2, SOL3, SPF1, SPO7, SPO75, SPP1, SPT14, SPT6, SRB1, SRB8, SRB9, SRO77, SRR1, SRV2, SSC1, SSD1, SSK1, SSN6, SSO2, SSR1, STE11, STE18,
STE50, STF2, STT3, STV1, SUA72, SUC1, SUI3, SUN41, SUR2, SUR7, SYS1, TAL1, TDH3, TEC1, TEF1, TEF2, TEL1, TEN1, TERT, TES15, TFP1, TFS1, THI13, THI20, THS1,
TIF34, TIP20, TKL1, TNA1, TOS1, TPI1, TPM2, TPO4, TPS1, TPS2, TPS3, TPT1, TRP1, TRP4, TRP5, TRP99, TRS20, TRX1, TRY4, TSA1, TSA1B, TUB1, TUB2, TUP1, TUS1,
TYE7, TYR1, TYS1, UAP1, UBA1, UBA4, UBC8, UBI4, UBP13, UBR1, UCF1, UGA1, UGA2, UGA32, UGA6, UGP1, UGT51C1, UME6, UPC2, URA1, URA6, UTR2, VAC7, VAC8, VAM3,
VCX1, VID21, VMA11, VMA2, VMA4, VMA8, VPS1, VPS11, VPS21, VPS52, VPS53, VPS70, VRP1, WBP1, WH11, WOR3, WOR4, WSC1, WSC2, WSC4, XKS1, XYL2, YCK2, YDC1, YEA4,
YHB1, YKE2, YKT6, YPT1, YPT72, YST1, YUH2, YVC1, ZCF10, ZCF13, ZCF15, ZCF16, ZCF18, ZCF26, ZCF27, ZCF35, ZCF38, ZCF39, ZCF5, ZCF9, ZDS1, ZFU2, ZNC1, ZRT101, ZRT2,
ZSF1, ZWF1, tC(GCA)3mt, tE(UUC)1, tG(UCC)3mt, tR(UCU)4

RNA-seq analysis - WT vs TF Deletion (indirect evidence; PMID 36696432). Strain SC5314. Condition: Overnight cultures grown in liquid YPD at 30°C with agitation. Cells were inoculated to OD600 of 0.5 in pre-warmed RPMI 1640 + 10% FBS (pH 7.4) and incubated at 37°C with shaking at 60 rpm for 4 h (planktonic hypha-inducing conditions). Genes negatively regulated (1555):
AAT22, ACO2, ACP1, ACP12, ADE1, ADE13, ADE2, ADE4, ADE5,7, ADE6, ADH3, ADP1, AFG1, AGE3, AGP2, AKR1, ALA1, ALG5, ALI1, ALK2, ALS6, ALS7, AMO2, ANP1, APA2,
APL4, APL5, APN2, AQY1, ARC19, ARG11, ARG81, ARL1, ARO7, ARP4, ARP8, ARP9, ASF1, ASG1, ASH2, ASK1, ASN1, ATM1, ATP1, ATP14, ATP16, ATP17, ATP18, ATP19, ATP3,
ATP4, ATP5, ATP6, ATP7, ATP8, ATX1, AXL1, AXL2, BFA1, BFR1, BMS1, BMT4, BMT9, BOI2, BRE1, BRN1, BUB1, BUD2, BUD20, BUD21, BUD22, BUD23, BUD31, BUD5, BUR2,
C1_00450C_A, C1_00470C_A, C1_00540C_A, C1_00700W_A, C1_00790W_A, C1_01010W_A, KRP1, C1_01080W_A, C1_01090C_A, C1_01150C_A, C1_01160C_A, C1_01490W_A, C1_01530C_A, C1_01580W_A, C1_01590C_A, C1_01680C_A, C1_01710W_A, C1_01750W_A, NRI2, C1_02100W_A, C1_02290C_A, C1_02300W_A, C1_02310C_A, C1_02370C_A, C1_02380C_A,
C1_02390W_A, C1_02410C_A, C1_02450C_A, C1_02470W_A, C1_02490C_A, C1_02650W_A, MNN44, C1_02720W_A, C1_02740C_A, C1_02760W_A, C1_02850W_A, C1_02900C_A, C1_03180W_A, C1_03410W_A, C1_03440C_A, C1_03460C_A, C1_03620C_A, C1_03790C_A, C1_03830C_A, C1_03870C_A, NUE2, C1_03940W_A, C1_03960C_A, C1_04040C_A, C1_04090C_A,
C1_04160C_A, C1_04180W_A, C1_04270C_A, C1_04340C_A, C1_04360C_A, C1_04490W_A, C1_04600C_A, C1_04640W_A, C1_04710C_A, C1_04820C_A, C1_04940C_A, C1_04960C_A, C1_04970W_A, C1_04980C_A, C1_04990C_A, C1_05180C_A, C1_05190C_A, C1_05210C_A, C1_05650W_A, C1_05720W_A, RSC9, C1_05900W_A, C1_05930C_A, C1_05990C_A, QCR10,
C1_06070W_A, SKY1, C1_06270W_A, C1_06320W_A, C1_06340W_A, C1_06350W_A, C1_06360W_A, C1_06380C_A, C1_06390W_A, C1_06400C_A, C1_06440C_A, C1_06530C_A, C1_06590C_A, C1_06620C_A, C1_06630W_A, C1_06800W_A, C1_06820W_A, C1_06890C_A, C1_06910C_A, C1_07090C_A, C1_07150W_A, C1_07660W_A, C1_07790C_A, C1_07810C_A, C1_07840W_A,
C1_07850C_A, C1_07860W_A, C1_07920W_A, C1_07950C_A, C1_07960W_A, C1_07980C_A, C1_07990C_A, NUO4, C1_08080C_A, SFH1, C1_08440C_A, C1_08520C_A, C1_08630W_A, C1_08710W_A, C1_08890C_A, PPR13, C1_08920W_A, C1_08930C_A, C1_08970W_A, C1_09020W_A, C1_09240C_A, C1_09330W_A, C1_09390W_A, C1_09540W_A, RFA3,
C1_09710C_A, C1_09910C_A, C1_09980C_A, C1_10080W_A, C1_10140C_A, C1_10330C_A, GPC1, C1_10580C_A, C1_10620W_A, C1_10880W_A, C1_10950C_A, C1_10970W_A, C1_11110C_A, C1_11180C_A, C1_11430W_A, C1_11690W_A, C1_11740W_A, C1_11760C_A, C1_11790W_A, C1_11880W_A, C1_11900C_A, C1_11920W_A, C1_11930W_A, CWP419, C1_12000C_A,
C1_12040W_A, C1_12240C_A, C1_12280C_A, C1_12440W_A, C1_12540W_A, C1_12570C_A, C1_12580W_A, C1_12610W_A, C1_12630C_A, C1_12640W_A, C1_12670C_A, C1_12680W_A, C1_12800W_A, RIB7, C1_12840W_A, C1_13010W_A, C1_13030C_A, C1_13060C_A, C1_13130C_A, C1_13260W_A, C1_13290W_A, CGA1, C1_13380W_A, C1_13430C_A, C1_13560W_A,
C1_13590W_A, C1_13600W_A, C1_13720W_A, C1_13750C_A, C1_13790C_A, C1_13820C_A, SMF13, C1_14160W_A, RSC8, C1_14320C_A, C1_14330W_A, C1_14500C_A, PRP18, C2_00220C_A, C2_00290W_A, C2_00400C_A, C2_00410C_A, C2_00650W_A, C2_00840W_A, C2_01160W_A, C2_01220W_A, C2_01240C_A, NRI1, C2_01420C_A, C2_01690W_A,
C2_01720C_A, C2_01730W_A, C2_01740C_A, C2_01750C_A, C2_01820C_A, C2_01860C_A, C2_01900C_A, C2_02050C_A, C2_02120W_A, C2_02170W_A, C2_02260W_A, C2_02270C_A, C2_02280W_A, C2_02310W_A, VAM6, C2_02500W_A, C2_02520W_A, C2_02540W_A, C2_02550C_A, C2_02580W_A, C2_02700C_A, C2_02710C_A, ECS3, C2_02800W_A, C2_02910W_A,
C2_03450W_A, C2_03490C_A, MNN41, C2_03830W_A, C2_03890W_A, C2_03900C_A, SNF6, C2_03950W_A, C2_03970W_A, C2_04080W_A, C2_04110W_A, C2_04120C_A, C2_04130W_A, C2_04170C_A, CWR1, C2_04500W_A, C2_04570W_A, C2_04620W_A, C2_04700C_A, C2_04780W_A, C2_04790C_A, C2_04820W_A, C2_04870C_A, C2_04960C_A, C2_05270W_A,
C2_05300C_A, C2_05330C_A, C2_05380W_A, C2_05390C_A, C2_05400W_A, C2_05480C_A, C2_05510C_A, C2_05640W_A, C2_05670C_A, C2_05750W_A, C2_05760C_A, C2_05840W_A, C2_05870W_A, C2_05880W_A, C2_06160W_A, C2_06200C_A, C2_06480W_A, C2_06650C_A, C2_06740W_A, C2_06750C_A, C2_06760C_A, C2_06850W_A, C2_06920C_A, C2_07080C_A, C2_07190C_A,
C2_07200W_A, C2_07370W_A, C2_07430C_A, C2_07540W_A, C2_07550W_A, C2_07800W_A, C2_07910C_A, C2_08030W_A, C2_08180C_A, YCK22, C2_08380C_A, C2_08530C_A, C2_08580W_A, C2_08620W_A, C2_08630C_A, C2_08650W_A, C2_08720W_A, C2_08770C_A, C2_08830W_A, C2_08840W_A, C2_09000C_A, C2_09040W_A, C2_09160W_A, C2_09290W_A, C2_09420W_A,
C2_09570C_A, C2_09620W_A, C2_09660W_A, C2_09930W_A, C2_10060C_A, PPR7, C2_10200W_A, C2_10460C_A, C2_10470C_A, C2_10810W_A, C3_00050C_A, C3_00340W_A, C3_00450C_A, C3_00570C_A, C3_00730W_A, C3_00840C_A, C3_00950C_A, MNE1, C3_01120W_A, C3_01170W_A, C3_01310W_A, C3_01340W_A, C3_01510W_A, C3_01560W_A, PAL1,
PMP3, C3_01970C_A, C3_02120W_A, C3_02140C_A, C3_02190C_A, C3_02200W_A, C3_02350W_A, C3_02390W_A, STH1, C3_02670W_A, C3_02890C_A, C3_03110W_A, C3_03130C_A, C3_03190C_A, C3_03200C_A, DNF1, C3_03430C_A, C3_03440C_A, C3_03570C_A, C3_03670W_A, C3_03770C_A, C3_03780W_A, QCR6, C3_04150W_A, SNU13,
C3_04450C_A, C3_04510W_A, C3_04540C_A, C3_04590W_A, C3_04690C_A, C3_04730C_A, C3_05110W_A, C3_05120C_A, C3_05160C_A, C3_05290C_A, C3_05300C_A, C3_05380W_A, C3_05430W_A, C3_05450C_A, C3_05460W_A, C3_05510W_A, C3_05860C_A, C3_06050C_A, C3_06160C_A, C3_06290W_A, C3_06370C_A, C3_06540C_A, C3_06550C_A, C3_06560W_A, C3_06610W_A,
C3_06740W_A, TAF12, IML3, C3_06920W_A, C3_06950W_A, C3_07030C_A, C3_07110W_A, C3_07120W_A, C3_07140C_A, C3_07170C_A, C3_07390C_A, C3_07420W_A, C3_07460W_A, PRP19, C3_07540C_A, C3_07550C_A, C3_07600W_A, C3_07650C_A, C3_07670W_A, C3_07820W_A, C3_07880C_A, C4_00060W_A, C4_00740W_A, C4_00750C_A, C4_00800W_A,
C4_00810C_A, C4_00820W_A, C4_00850C_A, C4_01020C_A, C4_01140C_A, C4_01420W_A, C4_01500W_A, C4_01580C_A, C4_01650C_A, C4_01660W_A, TAP42, C4_01710C_A, C4_01720C_A, C4_01910W_A, C4_01990W_A, C4_02040W_A, C4_02080W_A, C4_02090C_A, C4_02160C_A, C4_02200C_A, C4_02260C_A, C4_02330C_A, C4_02400C_A, C4_02430W_A, PRE7,
CAC1, C4_02780W_A, C4_03040W_A, C4_03080W_A, C4_03090W_A, C4_03160C_A, C4_03170W_A, C4_03320W_A, C4_03400W_A, C4_03410W_A, C4_03490C_A, C4_03580W_A, C4_03600C_A, C4_03730C_A, C4_03740W_A, C4_03750C_A, C4_03830W_A, C4_03850W_A, C4_03930C_A, C4_03960W_A, C4_04040W_A, C4_04130W_A, C4_04300C_A, C4_04350W_A, C4_04390W_A,
C4_04720W_A, C4_04810C_A, C4_04820C_A, C4_04870C_A, C4_04970C_A, C4_05160C_A, C4_05180C_A, C4_05230C_A, C4_05310W_A, C4_05330C_A, C4_05340W_A, C4_05590W_A, C4_05650W_A, C4_05730W_A, C4_05820W_A, C4_05860W_A, C4_05970W_A, C4_06370C_A, C4_06450W_A, TCA17, C4_06470W_A, C4_07040W_A, C4_07080C_A, C4_07140W_A, C4_07240W_A,
C5_00030W_A, C5_00310C_A, EIP1, C5_00350C_A, C5_00380W_A, C5_00510W_A, C5_00530W_A, C5_00550C_A, DNF2, C5_00790C_A, C5_00820W_A, C5_00850C_A, C5_01050C_A, PPR4, C5_01220W_A, C5_01430C_A, C5_01490C_A, C5_01540W_A, C5_01560C_A, C5_01610W_A, C5_01900C_A, C5_01930W_A, C5_01960C_A, C5_02190C_A, C5_02210W_A,
C5_02280C_A, C5_02350C_A, BUD32, C5_02580W_A, C5_02590C_A, C5_02620C_A, C5_02660C_A, C5_02730C_A, C5_02740W_A, HIR2, C5_02780W_A, C5_02850W_A, SPT8, C5_03000C_A, SNU66, C5_03030W_A, RUT1, C5_03100C_A, C5_03110C_A, C5_03120W_A, C5_03150W_A, C5_03290C_A, C5_03300C_A, C5_03370C_A, LSM7,
C5_03410C_A, C5_03440W_A, C5_03450W_A, C5_03460C_A, C5_03530C_A, C5_03550W_A, C5_03560W_A, C5_03800W_A, C5_03830C_A, C5_03920C_A, C5_03950W_A, C5_04030W_A, C5_04140W_A, C5_04290C_A, C5_04310W_A, C5_04530W_A, C5_04550W_A, C5_04640C_A, C5_04720C_A, C5_04770W_A, C5_04840C_A, C5_04850W_A, C5_04900C_A, C5_04910W_A, C5_04960W_A,
C5_05060C_A, C5_05070W_A, MSS2, C5_05130C_A, C5_05250C_A, C5_05270C_A, C6_00090W_A, RHT1, C6_00360C_A, C6_00550W_A, C6_00660C_A, C6_00730W_A, C6_00900C_A, C6_00920W_A, AEP1, C6_01050W_A, C6_01120C_A, C6_01220C_A, C6_01350W_A, C6_01370W_A, C6_01450C_A, C6_01470W_A, C6_01550C_A, C6_01560W_A, GBU1,
C6_01980C_A, C6_02110W_A, C6_02180W_A, C6_02230W_A, C6_02280W_A, C6_02290C_A, C6_02300C_A, C6_02310W_A, C6_02350C_A, C6_02370C_A, C6_02380W_A, C6_02430W_A, C6_02460C_A, C6_02480W_A, C6_02490C_A, C6_02740W_A, C6_02940C_A, C6_02950C_A, C6_02960W_A, C6_02970C_A, C6_03040C_A, C6_03130W_A, EMF1, C6_03290W_A, C6_03380W_A,
C6_03390W_A, C6_03420W_A, C6_03550C_A, C6_03730C_A, C6_03990C_A, C6_04110W_A, C6_04120C_A, C6_04180W_A, C6_04240W_A, C6_04250W_A, C6_04320C_A, C6_04340W_A, C7_00030W_A, C7_00250C_A, C7_00430W_A, CTR9, C7_00770W_A, C7_00780W_A, C7_00810W_A, C7_00840C_A, C7_00880C_A, C7_00910C_A, C7_01030C_A, C7_01100C_A, C7_01150W_A,
C7_01160C_A, C7_01210C_A, C7_01400C_A, SPC72, C7_01490W_A, COE2, C7_01600W_A, C7_01610W_A, C7_01660C_A, C7_01670W_A, C7_01680C_A, C7_01710W_A, NSL1, C7_01880C_A, C7_01910C_A, C7_01930C_A, C7_02120C_A, C7_02140W_A, C7_02170C_A, C7_02210W_A, C7_02550C_A, C7_03000C_A, SAP190, C7_03140W_A, C7_03150W_A,
C7_03210W_A, C7_03270W_A, C7_03350C_A, C7_03380W_A, C7_03400C_A, C7_03410C_A, C7_03620C_A, C7_03640C_A, C7_03650W_A, C7_03780C_A, C7_03800W_A, C7_03830C_A, C7_03840W_A, C7_03850W_A, C7_03880C_A, C7_03980W_A, C7_04200C_A, C7_04280C_A, CAN1, CAS1, CAS5, CAT8, CBF1, CCC1, CCC2,
CCN1, CDC14, CDC27, CDC39, CDC45, CDC47, CDC54, CDC6, CEM1, CGT1, CHL4, CHO2, CHT2, CHT3, CHT4, CIC1, CIRT4B, CLC1, CM_00220W, CM_00230W, CM_00240W, CM_00250W, COB, COF1, COG4,
COQ5, COX1, COX11, COX13, COX4, COX5, COX6, COX7, COX8, COX9, CPA1, CPA2, CRZ1, CR_00280C_A, CR_00310C_A, CR_00340C_A, CR_00370W_A, CR_00490W_A, CR_00570W_A, CR_00600C_A, CR_00880W_A, CR_00890C_A, CR_01100C_A, NNF1, CR_01410C_A,
CR_01420W_A, GPI15, CR_01570W_A, CR_01600C_A, PRP24, CR_01710W_A, CR_01780W_A, CR_02030C_A, CR_02100C_A, CR_02420W_A, CR_02500W_A, CR_02510W_A, CR_02590C_A, CR_02620C_A, CR_02670C_A, CR_02680W_A, CR_02690W_A, CR_02880W_A, CR_02940C_A, CR_02970C_A, CR_03000C_A, CR_03020C_A, CR_03110W_A, CR_03180W_A, CR_03220C_A,
CR_03230W_A, CR_03310C_A, CR_03320C_A, CR_03400W_A, CR_03530W_A, CR_03660C_A, CR_03740C_A, CR_03940W_A, CR_04110W_A, CR_04160C_A, CR_04170W_A, CR_04240C_A, CR_04310C_A, CR_04450C_A, CR_04580W_A, CR_04650W_A, CR_04710W_A, CR_04750W_A, CR_04770C_A, CR_04860C_A, CR_04870C_A, CR_04880W_A, CR_05150W_A, CR_05210W_A, CR_05310W_A,
CR_05450C_A, CR_05480W_A, CR_05680C_A, CR_05970C_A, CR_06090W_A, CR_06140W_A, CR_06380C_A, CR_06680C_A, SPC97, CR_06780W_A, CR_06840W_A, CR_06920W_A, CR_06970C_A, CR_06980W_A, CR_06990W_A, CR_07030C_A, CR_07110C_A, CR_07230W_A, CR_07310W_A, CR_07320C_A, CR_07370W_A, FUN30, CR_07640C_A, CR_07660C_A, CR_07670W_A,
CR_07680C_A, DBP6, CR_07760W_A, CR_07780W_A, CR_07820W_A, CR_07850W_A, CR_08270W_A, CR_08280W_A, CR_08310C_A, CR_08440W_A, CR_08480C_A, CR_08520C_A, CR_08580C_A, CR_08980C_A, SLP3, CR_09050C_A, CR_09100C_A, PRP4, CR_09490W_A, CR_09510C_A, STU2, CR_09590W_A, CR_09620C_A, CR_09640C_A, CR_09800C_A,
CR_09810W_A, CR_10120C_A, CR_10130W_A, CR_10140W_A, CR_10170C_A, CR_10180W_A, CR_10190C_A, CR_10260W_A, CR_10390W_A, CR_10410C_A, CR_10750C_A, CR_10830C_A, CSA2, CSI2, CSO99, CTF5, CTF8, CUP9, CWH8, CWT1, CYC1, CYT1, CYT2, DAD1, DAD3,
DAG7, DAL81, DAP2, DBP3, DBP7, DBP8, DCG1, DDC1, DFG5, DIE2, DIP2, DLH1, DOT1, DPB2, DSE1, DSL1, DUT1, EAF3, EBP7, ECM1, ECM17, ECM22, ECM42, EGD2, ELA1,
ELF1, ELP3, EMP46, EMP70, ENA2, ENA21, END3, ENG1, ENP2, ERB1, ERO1, ERV1, ESC4, ESP1, EXM2, EXO1, EXO84, FAA4, FAB1, FAD3, FAL1, FCA1, FCY23, FESUR1, FET3,
FGR41, FGR47, FGR50, FGR6-1, FGR6-10, FGR6-3, FHL1, FKH2, FLC2, FLC3, FLO8, FMT1, FRE10, FRP1, FRS2, FUM12, FUN31, FUS1, GAP6, GCF1, GCN5, GCS1, GCV1, GCV3, GDA1,
GDH3, GIM5, GIN1, GIR2, GIS2, GIT2, GLC7, GLE1, GLE2, GLT1, GNA1, GSH2, GTT11, GUA1, GUT1, GYP8, GZF3, HAL9, HAP2, HAP42, HAP5, HBR2, HBR3, HCA4, HCM1,
HCR1, HEM14, HEM3, HFL2, HGT10, HGT14, HGT20, HHF1, HHF22, HHO1, HHT2, HHT21, HMO1, HMS1, HMX1, HNM1, HOS2, HOS3, HRT1, HSL1, HSP31, HST1, HSX11, HTA1, HTA2,
HTA3, HTB1, IDH1, IDH2, IDP1, IDP2, IFF8, IFH1, IFK2, IFM1, ILV6, INO2, INO4, INT1, IPL1, ISA1, ISC1, IST1, ISW2, ISY1, ITS1, ITS2, JEM1, JIP5, KAR3,
KAR4, KEM1, KGD2, KIP1, KIP2, KIP3, KIS1, KRR1, KTR2, KTR4, LEU1, LEU3, LRG1, LTE1, LYP1, LYS12, LYS144, LYS2, LYS4, LYS9, MAD2, MAK32, MAK5, MAM33, MAS1,
MAS2, MBP1, MCD1, MCI4, MCM2, MCM3, MCM6, MDH1-1, MDJ2, MDL2, MDN1, MEA1, MED1, MED10, MED11, MED14, MED18, MED21, MED4, MED8, MEF2, MET13, MET14, MET16, MET18,
MET28, MET3, MET4, MFG1, MIA40, MIF2, MIG1, MIR1, MIS11, MLP1, MMS22, MNN13, MNN2, MNN23, MNN26, MODF, MPH1, C5_01700W_A, MPS1, MRP17, MRP20, MRP7, MRPL10, MRPL19, MRPL3,
MRPL33, MRPL37, MRPL6, MRPL8, MRPS9, MRS2, MRS7, MRT4, MRV1, MRV2, MSH6, MSM1, MSN4, MSS11, MSS51, MSU1, MSW1, MTR2, MTW1, MVD, MXR1, NAD1, NAD2, NAD4, NAD4L,
NAD5, NAD6, NAM2, NAM7, NAR1, NBP2, NCB2, NEP1, NGT1, NHP2, NHP6A, NIK1, NIP1, NIP7, NOC4, NOG1, NOP13, NOP14, NOP4, NOP5, NOP6, NOP8, NPL3, NPL6, NRG1,
NRM1, NRP1, NSA1, NUC2, NUF2, NUP, NUP188, NUP60, NUP84, OCA1, OGG1, OPI3, PAD1, PAM16, PAM18, PAN3, PBP2, PCL2, PDE1, PDI1, PEA2, PES1, PET127, PGA13, PGA14,
PGA26, PGA30, PGA31, PGA32, PGA34, PGA38, PGA48, PGA5, PGA55, PGA6, PGA7, PHB1, PHB2, PHM5, PHO4, PHO8, PHO85, PHO87, PHO88, PHO89, PHO91, PIM1, PIN4, PIR1, PLC2,
PMT1, PMT2, POL1, POL2, POL3, POL30, POL32, POL5, POP2, POP4, PPH3, PPS1, PR26, PRE10, PRE6, PRI2, PRM9, PRN1, PRP3, PRP42, PRP45, PRS1, PRT1, PRX1, PSF2,
PSF3, PST3, PSY2, PTC4, PTR22, PUS4, PUS7, PWP1, QCR2, QCR7, QCR8, QCR9, RAD23, RAD54, RAD6, RAD9, RAM1, RAM2, RAP1, RAT1, RBE1, RBF1, RBT5, RFC3, RCN1,
RDN18, RDN25, RDN58, REI1, REP1, RFA1, RFC1, RFC2, RFG1, RGS2, RHB1, RHD1, RHD3, RIM2, RIP1, RKI1, RLP24, RMS1, RMT2, RNH35, RNR3, ROA1, ROD1, RPA190, RPA34,
RPB11, RPB4, RPC11, RPC31, RPD3, RPD31, RPF1, RPF2, RPG1A, RPL10, RPL13, RPL14, RPL16A, RPL17B, RPL21A, RPL23A, RPL25, RPL29, RPL32, RPL35, RPL39, RPL40B, RPL5, RPL6, RPL82,
RPL8B, RPL9B, RPM2, RPN10, RPO26, RPP1, RPP2A, RPS10, RPS13, RPS14B, RPS15, RPS16A, RPS17B, RPS21B, RPS22A, RPS24, RPS26A, RPS27, RPS28B, RPS3, RPS30, RPS5, RPS9B, RPT4, RRNL,
RRNS, RRP15, RRP42, RRP8, RRP9, RSM22, RTA2, RXT3, SAH1, SAM37, SAP1, SAP3, SAP8, SAS10, SAS3, SCW11, SDC1, SEC27, SEC65, SEF2, SEN1, SEN15, SEN2, SET1, SET2,
SFL1, SFP1, SGD1, SGO1, SHE9, SHM2, SIK1, SIM1, SIN3, SIW14, SKO1, SLP2, SMC1, SMC2, SMC3, SMC4, SMC6, SMI1B, SMP3, SMX4, SNF2, SNM1, SNU114, SNX4, SOD1,
SOD2, SOF1, SOH1, SOL1, SPA2, SPB1, SPB4, SPC19, SPC34, SPC98, SPE2, SPL1, SPO1, SPO11, SPR28, SPT10, SPT5, SPT7, SRD1, SRP40, SSA2, SSB1, SSF1, SSU1, SSU72,
SSY1, STE3, STI1, STN1, STP1, STP2, SUT1, SUV3, SWC4, SWD3, SWE1, SWI6, SYG1, TAF14, TAF4, TAF60, TAR1, TBF1, TBP1, TEA1, TFA1, TFB3, TIF3, TIF4631, TIF5,
TIM10, TIM13, TIM17, TIM21, TIM22, TIM44, TIM9, TIP1, TLG2, TLO1, TLO13, TLO16, TOA2, TOP1, TOP2, TOS4, TPK1, TPO3, TRA1, TRM1, TRM2, TRM9, TRP2, TRP3, TSM1,
TSR2, TUB4, TUF1, UBC4, UGA3, UGA33, UGA4, URA2, URA3, URA4, USO5, UTP13, UTP20, UTP21, UTP22, UTP4, UTP5, UTP9, VMA10, VMA22, VPH1, VPS2, VPS24, VPS4, VRG4,
VTC3, VTC4, VTI1, WAR1, WHI3, WOR2, XOG1, YAE1, YAF9, YAH1, YAK1, YCG1, YCS4, YFH1, YHB4, YHM1, YIM1, YMC1, YME1, YML6, YMX6, YOX1, YWP1, ZCF14, ZCF20,
ZCF29, ZCF6, ZUO1, tG(GCC)6, tM(CAU)5mt

RNA-seq analysis - WT vs TF Deletion (indirect evidence; PMID 38091321). Strain CAY11942. Condition: Grown overnight in YPD at 30°C. Overnight cultures were diluted 1:30 into Spider medium and grown at 37°C for 6 h. Transcription factor gene deletion. Genes positively regulated (1979):
AAF1, AAH1, AAT22, ABC1, ABP1, ABP2, ABZ1, ACC1, ACE2, ACH1, ACS1, ACS2, ADAEC, ADE12, ADE13, ADE17, ADE2, ADE4, ADE5,7, ADE6, ADE8, ADH1, ADH5, ADK1, AFG3,
VIP1, AGT1, AGC1, AGP2, AGP3, AHA1, AHP1, AHP2, AKR1, ALA1, ALG11, ALG6, ALG8, ALG9, ALO1, ALP1, ALR1, ALS1, ALS2, ALS3, ALS4, ALS5, ALS6, ANT1, AOX1,
APA2, APL2, APL4, APM1, APN2, AQY1, ARA1, ARC1, ARD, ARE2, ARH2, ARO7, ARO80, ARX1, ASC1, ASM3, ASR1, ASR2, ATC1, ATG15, ATO1, ATO5, ATO6, AUR1, AVT1,
BAS1, BBC1, BCR1, BEM2, BEM3, BFA1, BFR1, BLP1, BMS1, BMT6, BMT9, BNA4, BNI4, BRG1, BUB3, BUD16, BUD22, BUD5, BUD6, C1_00090W_A, C1_00100C_A, C1_00160C_A, C1_00270W_A, C1_00330C_A, C1_00530C_A,
C1_00540C_A, C1_00570C_A, C1_00810W_A, C1_00830W_A, GEM1, C1_01040W_A, C1_01130W_A, GAC1, C1_01150C_A, C1_01160C_A, C1_01250W_A, C1_01290C_A, C1_01300W_A, HOT1, C1_01400C_A, C1_01460W_A, C1_01470W_A, C1_01490W_A, C1_01510W_A, C1_01710W_A, C1_01890C_A, C1_01900C_A, C1_01930W_A, C1_02240W_A, C1_02270C_A,
C1_02290C_A, C1_02370C_A, C1_02390W_A, C1_02430C_A, C1_02440C_A, C1_02730W_A, C1_02760W_A, C1_02800W_A, C1_02850W_A, C1_02890C_A, C1_03150C_A, C1_03170C_A, C1_03270W_A, C1_03280W_A, C1_03360W_A, C1_03370W_A, C1_03400W_A, C1_03430W_A, SIP3, C1_03490W_A, C1_03790C_A, C1_03870C_A, C1_04040C_A, C1_04270C_A, C1_04280C_A,
C1_04460C_A, C1_04470C_A, C1_04490W_A, C1_04530C_A, C1_04580C_A, C1_04590W_A, C1_04620W_A, NEO1, C1_04700C_A, C1_04710C_A, C1_04720W_A, C1_04780C_A, C1_04790W_A, C1_04800C_A, C1_04860W_A, C1_05010C_A, C1_05160C_A, C1_05200C_A, C1_05210C_A, C1_05220C_A, C1_05370C_A, C1_05520W_A, C1_05540C_A, C1_05630C_A, C1_05800C_A,
C1_05900W_A, C1_05950C_A, C1_05980W_A, SKY1, C1_06200W_A, C1_06320W_A, C1_06420C_A, C1_06440C_A, C1_06510C_A, C1_06530C_A, C1_06620C_A, C1_06630W_A, NAA20, C1_06750W_A, C1_06760C_A, C1_06770W_A, C1_06800W_A, C1_06820W_A, C1_06970C_A, C1_07090C_A, C1_07130C_A, C1_07210C_A, C1_07340W_A, C1_07360W_A, C1_07390W_A,
C1_07440W_A, C1_07490C_A, C1_07590C_A, C1_07640C_A, C1_07690C_A, C1_07820W_A, ECO1, C1_07840W_A, C1_08040W_A, C1_08110W_A, OSH2, C1_08240C_A, C1_08520C_A, C1_08530W_A, YPK1, C1_08610C_A, C1_08800W_A, C1_08960W_A, C1_08970W_A, C1_09000W_A, C1_09040C_A, C1_09210C_A, C1_09220W_A, C1_09240C_A, C1_09330W_A,
C1_09430W_A, C1_09500W_A, C1_09520C_A, C1_09610W_A, C1_09650W_A, C1_09710C_A, C1_09780C_A, C1_09820C_A, C1_09840C_A, HNV1, C1_10090C_A, C1_10110W_A, C1_10200C_A, C1_10280C_A, C1_10350C_A, C1_10420C_A, C1_10440W_A, C1_10470W_A, C1_10510W_A, C1_10520W_A, C1_10620W_A, C1_10630C_A, TCB1, C1_10880W_A, C1_10950C_A,
C1_10970W_A, C1_11050W_A, C1_11080W_A, C1_11140W_A, C1_11200W_A, C1_11250W_A, C1_11270W_A, C1_11280W_A, C1_11410C_A, C1_11510C_A, C1_11530C_A, C1_11610C_A, C1_11670W_A, C1_11720W_A, C1_11730W_A, C1_11770C_A, C1_11850W_A, C1_11860W_A, C1_11900C_A, C1_11920W_A, C1_11930W_A, C1_11970C_A, C1_12070C_A, POM1, C1_12240C_A,
C1_12250C_A, C1_12350W_A, C1_12470W_A, C1_12480W_A, C1_12570C_A, C1_12580W_A, C1_12680W_A, C1_12760W_A, C1_12820C_A, C1_12830C_A, C1_12980W_A, C1_12990W_A, C1_13000W_A, C1_13010W_A, C1_13060C_A, C1_13100W_A, C1_13130C_A, C1_13240W_A, C1_13250W_A, C1_13330C_A, C1_13370W_A, C1_13380W_A, C1_13560W_A, C1_13720W_A, ZMS1,
APL1, C1_14050C_A, C1_14060W_A, C1_14080W_A, C1_14090W_A, C1_14160W_A, C1_14190C_A, C1_14250C_A, C1_14330W_A, C1_14350W_A, C1_14500C_A, C1_14560C_A, C2_00360C_A, C2_00410C_A, C2_00490W_A, C2_00510W_A, C2_00540W_A, C2_00620C_A, C2_00650W_A, C2_00690W_A, C2_00700W_A, C2_00730C_A, NRI1, ENT2, C2_01420C_A,
C2_01450C_A, C2_01530C_A, C2_01630W_A, C2_01720C_A, C2_01760C_A, C2_01820C_A, C2_01920C_A, C2_02020W_A, C2_02040W_A, C2_02170W_A, C2_02390W_A, C2_02410W_A, C2_02420C_A, C2_02490C_A, C2_02540W_A, C2_02650C_A, C2_02720W_A, C2_02820C_A, C2_02910W_A, C2_02920W_A, C2_02960C_A, C2_03000C_A, C2_03020C_A, C2_03110W_A, C2_03140C_A,
C2_03150C_A, C2_03260W_A, C2_03360W_A, C2_03410W_A, C2_03420C_A, MNN42, C2_03910C_A, C2_04000C_A, C2_04080W_A, C2_04120C_A, C2_04160W_A, C2_04300C_A, CWR1, TIF33, C2_04570W_A, C2_04670W_A, C2_04790C_A, C2_05040C_A, C2_05050C_A, C2_05080C_A, C2_05160C_A, C2_05270W_A, C2_05300C_A, C2_05330C_A, C2_05580W_A,
C2_05640W_A, OSH4, C2_05750W_A, C2_05770W_A, C2_05810W_A, C2_05820W_A, C2_05830C_A, C2_05840W_A, C2_05960C_A, C2_05980C_A, C2_06090W_A, C2_06260W_A, C2_06320W_A, C2_06430C_A, C2_06530W_A, CIS302, C2_06570C_A, C2_06780C_A, C2_06850W_A, C2_06890C_A, C2_07030C_A, C2_07190C_A, C2_07220W_A, C2_07610C_A, C2_07630C_A,
C2_07650C_A, C2_07680W_A, C2_07720C_A, C2_07840W_A, C2_08030W_A, C2_08150W_A, C2_08180C_A, C2_08330W_A, C2_08420W_A, C2_08450W_A, C2_08850C_A, FPK1, C2_08910C_A, C2_08920W_A, C2_08950W_A, C2_09030W_A, C2_09050C_A, PPR11, C2_09420W_A, RHA1, C2_09480W_A, C2_09500W_A, C2_09510C_A, C2_09590C_A, C2_09660W_A,
C2_09670C_A, C2_09870W_A, C2_09880C_A, C2_09930W_A, C2_09980W_A, C2_10000C_A, C2_10050W_A, C2_10160W_A, C2_10170C_A, C2_10460C_A, MIG2, C2_10650W_A, C2_10740C_A, C2_10820C_A, C2_10850C_A, C3_00010C_A, C3_00030C_A, C3_00360W_A, C3_00410C_A, C3_00420W_A, C3_00450C_A, C3_00520W_A, C3_00590W_A, C3_00630W_A, C3_00640W_A,
C3_00730W_A, C3_00790W_A, C3_00830C_A, C3_00940W_A, C3_00990C_A, C3_01120W_A, C3_01150C_A, C3_01190C_A, C3_01280W_A, C3_01310W_A, C3_01510W_A, C3_01520C_A, C3_01560W_A, C3_01590W_A, C3_01660W_A, C3_01680C_A, C3_01690W_A, SCM3, C3_01800C_A, C3_01850W_A, PAL1, C3_01900C_A, PMP3, C3_02020W_A, C3_02030W_A,
C3_02040C_A, C3_02070C_A, C3_02140C_A, PSP2, C3_02180C_A, C3_02350W_A, C3_02390W_A, C3_02620C_A, C3_02630C_A, C3_02710W_A, C3_02720W_A, NSG2, C3_03110W_A, C3_03210W_A, MSL5, C3_03410C_A, C3_03440C_A, C3_03510C_A, C3_03560W_A, C3_03570C_A, C3_03680W_A, C3_03780W_A, C3_03980C_A, C3_04210W_A, C3_04330C_A,
C3_04540C_A, C3_04650W_A, C3_04790W_A, C3_04800C_A, C3_04920C_A, NUS1, C3_05080W_A, C3_05090C_A, C3_05160C_A, C3_05280C_A, C3_05320W_A, C3_05380W_A, C3_05400C_A, C3_05460W_A, C3_05680W_A, C3_05750C_A, C3_05760W_A, C3_05800W_A, C3_05820W_A, C3_05840W_A, HAL3, C3_05990C_A, C3_06050C_A, C3_06110C_A, C3_06160C_A,
C3_06280W_A, C3_06370C_A, C3_06390W_A, C3_06400C_A, C3_06520C_A, C3_06560W_A, C3_06630W_A, C3_06700C_A, C3_06710W_A, C3_06740W_A, C3_06860C_A, C3_07280C_A, C3_07290W_A, C3_07330W_A, C3_07370W_A, C3_07400W_A, C3_07420W_A, C3_07430W_A, C3_07550C_A, C3_07800C_A, C3_07840C_A, C4_00080C_A, C4_00100C_A, C4_00230W_A, C4_00460C_A,
C4_00470C_A, C4_00490W_A, C4_00590C_A, C4_00690C_A, C4_00800W_A, C4_00840W_A, C4_00860C_A, C4_01020C_A, C4_01220C_A, C4_01230C_A, C4_01240C_A, C4_01290W_A, C4_01300W_A, C4_01500W_A, C4_01600C_A, C4_01710C_A, C4_01720C_A, C4_01760W_A, ATG11, C4_02110W_A, C4_02160C_A, C4_02170C_A, C4_02260C_A, C4_02330C_A, C4_02340W_A,
C4_02430W_A, C4_02620C_A, C4_02720C_A, C4_02740W_A, C4_02770C_A, C4_02780W_A, C4_02820W_A, C4_02850W_A, C4_02920W_A, C4_03000C_A, MGM1, C4_03190W_A, C4_03200C_A, C4_03230C_A, C4_03290W_A, C4_03460C_A, C4_03530W_A, C4_03560W_A, C4_03600C_A, C4_03680C_A, C4_03700W_A, C4_03720C_A, C4_03730C_A, C4_03830W_A, C4_03930C_A,
C4_04020C_A, C4_04040W_A, C4_04180C_A, C4_04240C_A, C4_04250W_A, C4_04380C_A, SAK1, C4_04500C_A, C4_04520W_A, OMA1, C4_04560C_A, C4_04660C_A, C4_04720W_A, C4_04760C_A, C4_04800W_A, C4_04810C_A, C4_04820C_A, C4_04980W_A, C4_05010W_A, C4_05160C_A, PIS1, C4_05230C_A, C4_05250W_A, C4_05260W_A, C4_05330C_A,
C4_05390W_A, C4_05400C_A, C4_05590W_A, SEG1, C4_05810W_A, C4_05850C_A, C4_05900C_A, C4_06140C_A, C4_06150C_A, C4_06180C_A, C4_06210C_A, C4_06420W_A, C4_06430C_A, CCJ1, C4_06620C_A, C4_06680C_A, C4_06770W_A, C4_06790W_A, C4_06840W_A, C4_06850C_A, MNN46, C4_07130W_A, C4_07140W_A, C4_07150W_A, C4_07200C_A,
C5_00030W_A, C5_00100C_A, C5_00140C_A, C5_00150C_A, C5_00260W_A, C5_00280C_A, C5_00390C_A, C5_00800C_A, C5_00840W_A, C5_00850C_A, SET5, C5_01070C_A, C5_01090C_A, C5_01110W_A, PPR4, C5_01190W_A, C5_01290C_A, C5_01310W_A, C5_01350W_A, C5_01410C_A, C5_01420W_A, C5_01430C_A, C5_01490C_A, C5_01610W_A, C5_01710C_A,
C5_01870W_A, C5_01890W_A, C5_01990W_A, C5_02010C_A, C5_02020C_A, C5_02110W_A, C5_02130W_A, C5_02280C_A, OPY1, SRG1, C5_02500C_A, C5_02510C_A, C5_02590C_A, C5_02660C_A, C5_03150W_A, C5_03170C_A, C5_03410C_A, C5_03430W_A, C5_03470C_A, C5_03530C_A, C5_03800W_A, C5_03810C_A, C5_03920C_A, C5_03930C_A, C5_03940C_A,
C5_03980W_A, C5_04050W_A, C5_04180W_A, C5_04290C_A, C5_04350C_A, C5_04420W_A, C5_04720C_A, C5_04900C_A, C5_04920C_A, C5_04980W_A, C5_05000C_A, C5_05340W_A, C5_05360C_A, C5_05440C_A, C6_00090W_A, C6_00170C_A, C6_00240C_A, C6_00250W_A, C6_00260W_A, C6_00290W_A, OCT1, C6_00690W_A, C6_00760W_A, C6_00770C_A, C6_00800C_A,
C6_00810C_A, C6_00890W_A, C6_00900C_A, AIP5, C6_00920W_A, C6_00940C_A, C6_01040C_A, C6_01330C_A, C6_01340C_A, C6_01350W_A, C6_01370W_A, C6_01420C_A, C6_01450C_A, C6_01810W_A, C6_01870C_A, C6_01890C_A, C6_01940W_A, C6_01960W_A, C6_01980C_A, C6_02020C_A, SLM2, C6_02090C_A, CMI1, C6_02160W_A, C6_02200C_A,
C6_02230W_A, C6_02280W_A, C6_02290C_A, C6_02350C_A, C6_02380W_A, C6_02410W_A, C6_02470W_A, C6_02620C_A, C6_02690C_A, C6_02790C_A, C6_02900C_A, C6_02930W_A, C6_02980C_A, C6_02990W_A, C6_03000C_A, C6_03180C_A, C6_03210C_A, C6_03300C_A, C6_03310W_A, C6_03370W_A, C6_03440W_A, C6_03460W_A, C6_03730C_A, C6_03740W_A, C6_03780C_A,
C6_03960W_A, C6_04050W_A, C6_04060W_A, C6_04140C_A, C6_04180W_A, C6_04290W_A, C6_04530C_A, C7_00010C_A, C7_00160C_A, C7_00230W_A, C7_00340C_A, C7_00350C_A, C7_00380W_A, C7_00490C_A, C7_00500W_A, C7_00610C_A, C7_00630C_A, C7_00680W_A, GDA100, KEX1, C7_01010W_A, C7_01030C_A, C7_01050W_A, C7_01230C_A, C7_01270C_A,
C7_01430C_A, C7_01500W_A, C7_01510W_A, C7_01600W_A, C7_01660C_A, C7_01690W_A, C7_01700W_A, C7_01880C_A, C7_02000C_A, C7_02100W_A, C7_02160W_A, C7_02220C_A, C7_02280W_A, C7_02340C_A, C7_02420C_A, C7_02460C_A, EPT1, C7_02850W_A, DOA10, C7_03030W_A, C7_03200C_A, C7_03270W_A, C7_03280C_A, C7_03400C_A, C7_03410C_A,
C7_03480W_A, C7_03560W_A, C7_03590C_A, SDD3, C7_03830C_A, C7_03850W_A, C7_03860W_A, C7_03890C_A, SSQ1, C7_04060W_A, C7_04090C_A, C7_04160W_A, C7_04170W_A, C7_04200C_A, C7_04210C_A, C7_04240C_A, C7_04260W_A, CAF16, CAG1, CAK1, CAM1-1, CAN1, CAN2, CAN3, CAP1,
CAT1, CAT2, CBK1, CCC2, CCH1, CCP1, CCR4, CCT2, CCT3, CCT5, CCT6, CCT7, CCT8, CDA2, CDC19, CDC20, CDC24, CDC34, CDC37, CDC39, CDC4, CDC45, CDC46, CDC48, CDC54,
CDC6, CDC68, CDL1, CDR1, CDR11, CDR2, CDR4, CDS1, CEF3, CET1, CEX1, CFL1, CFL11, CFL2, CGR1, CHK1, CHO1, CHR1, CHS2, CHS3, CHS4, CHT2, CIC1, CIS2, CIT1,
CLA4, CLG1, CLN3, CMK1, CNH1, CNT, COQ6, COX15, CPH1, CPR6, CRH11, CRH12, CRP1, CRZ2, CR_00130C_A, CR_00230W_A, CR_00290W_A, CR_00350W_A, CR_00470W_A, CR_00570W_A, CR_00670C_A, CR_00810W_A, CR_00870C_A, CR_00880W_A, CAB3,
CR_01090W_A, CR_01260W_A, CR_01320C_A, CR_01370C_A, CR_01420W_A, CR_01440C_A, CR_01600C_A, CR_01720W_A, CR_01770C_A, CR_01780W_A, CR_01820W_A, CR_02100C_A, FRK1, CR_02260C_A, CR_02270C_A, CR_02300C_A, CR_02390W_A, CR_02700W_A, CR_02880W_A, CR_02890C_A, CR_02940C_A, CR_03110W_A, CR_03400W_A, CR_03470W_A, CR_03520C_A,
CR_03540W_A, CR_03580C_A, CR_03620C_A, CR_03730C_A, CR_03760W_A, CR_03860C_A, CR_03870W_A, CR_03930C_A, CR_03950W_A, CR_03980W_A, CR_04110W_A, CR_04120C_A, CR_04140W_A, CR_04160C_A, CR_04170W_A, CR_04240C_A, CR_04300W_A, CR_04400W_A, CR_04600W_A, CR_04610C_A, CR_04620C_A, CR_04680C_A, CR_04760C_A, CR_05330W_A, CR_05370W_A,
CR_05450C_A, CR_05500C_A, CR_05540C_A, CR_05550C_A, CR_05680C_A, MDM36, CR_05750W_A, CR_05970C_A, CR_05980W_A, CR_06030C_A, CR_06040W_A, CR_06070W_A, CR_06090W_A, CR_06100C_A, CR_06140W_A, CR_06270W_A, CR_06320C_A, CR_06330C_A, CR_06550C_A, YBH3, ICE2, CR_06650C_A, CR_06680C_A, CR_06790C_A, CR_06840W_A,
CR_07140C_A, CR_07160C_A, CR_07190W_A, CR_07250C_A, CR_07260C_A, CR_07480W_A, CR_07500W_A, CR_08260C_A, CR_08270W_A, CR_08280W_A, CR_08290W_A, CR_08300C_A, CR_08310C_A, CR_08330W_A, CR_08350W_A, CR_08410W_A, CR_08420W_A, CR_08470W_A, CR_08500W_A, CR_08590W_A, CR_08640C_A, CR_08650C_A, CR_08940W_A, CR_08980C_A, SLP3,
CR_09140C_A, CR_09150W_A, CR_09190C_A, CR_09230C_A, CR_09240C_A, CR_09310W_A, CR_09330C_A, UBC7, CR_09460C_A, CR_09530C_A, CR_09570W_A, CR_09580C_A, CR_09620C_A, CR_09640C_A, CR_09670C_A, CR_09700W_A, CR_09740W_A, CR_09750C_A, CR_09800C_A, CR_09830W_A, GNP2, CR_09930W_A, CR_09940W_A, CR_09990W_A, CR_10230W_A,
CR_10280W_A, CR_10290C_A, CR_10390W_A, CR_10410C_A, CR_10420W_A, CR_10470C_A, CR_10510W_A, CR_10600C_A, CR_10610C_A, CR_10770W_A, CR_10810C_A, CR_10830C_A, CSA1, CSH1, CSI2, CSM3, CSO99, CSP2, CSP37, CST20, CTA8, CTF18, CTM1, CTN1, CTN3,
CUP1, CUP9, CWH41, CWH8, CYB2, CYB5, CYC1, CYC3, CYM1, CYP1, CYS3, CZF1, DAK2, DAL7, DAP1, DAP2, DBF4, DBP2, DBP3, DBP5, DBP7, DBP8, DCC1, DCK1, DCR1,
DDR48, DED1, DEF1, DES1, DFG16, DFI1, DIM1, DIP2, DIP5, DIT2, DLD1, DNM1, DOA4, DOG1, DOT4, DPB2, DPP3, DRG1, DRS1, DUG3, DUR1,2, EAP1, EBP1, EBP7, ECE1,
ECI1, ECM17, ECM21, ECM29, ECM4, EDC3, EFT2, EHD3, EHT1, ELF1, ELP3, EMC9, EMP70, ENA2, ENO1, ENP1, ENP2, ERB1, ERF1, ERG1, ERG11, ERG2, ERG24, ERG25, ERG251,
ERG3, ERG6, ERO1, ERV46, ESA1, ESC4, EST1, FAA2-3, FAD2, FAD3, FAL1, FAR1, FAS1, FAS2, FAV1, FAV2, FBA1, FBP1, FCR1, FCY2, FCY21, FCY23, FCY24, FDH3, FEN12,
FET3, FET33, FET34, FGR15, FGR23, FGR27, FGR46, FGR51, FLC3, FLO8, FLO9, FLU1, FMP45, FOX2, FRE3, FRE30, FRE7, FRE9, FRP1, FRP2, FRP3, FRP5, FRP6, FTH1, FTH2,
FUM11, FUM12, FUN12, FUS1, FZO1, GAD1, GAL1, GAL10, GAL102, GAL7, GAP4, GAP6, GAR1, GCD11, GCD6, GCN1, GCN20, GCS1, GCV1, GCV2, GCV3, GDA1, GDB1, GDH2, GEA2,
GEF2, GFA1, GGA2, GIM5, GIN4, GIS2, GIT3, GLC3, GLC7, GLK1, GLK4, GLN1, GLN3, GLN4, GLX3, GNA1, GNP1, GOR1, GPD2, GPH1, GPI1, GPI13, GPM1, GPX2, GPX3,
GRE2, GRF10, GRP2, GRR1, GSC1, GSG1, GST2, GSY1, GUA1, GUK1, GUS1, GUT1, GUT2, GYP1, GYP7, GZF3, HAK1, HAL21, HAL22, HAL9, HAP41, HAP5, HAS1, HBR1, HBR3,
HCA4, HCH1, HCM1, HEM1, HEM13, HEM15, HEM3, HGC1, HGH1, HGT1, HGT19, HGT2, HGT20, HGT6, HGT7, HGT8, HIP1, HIT1, HLJ1, HMG1, HMS1, HMT1, HMX1, HNM1, BIO5,
HOG1, HOL4, HOS2, HOS3, HPT1, HSE1, HSM3, HSP104, HSP12, HSP21, HSP30, HSP60, HSP70, HSP78, HSP90, HST6, HTS1, HWP1, HXK2, HXT5, HYM1, HYR1, HYR4, HYS2, IAH1,
ICL1, IDI1, IFA14, IFE1, IFE2, IFH1, IFM1, IFU5, IHD1, IMH3, IML2, INN1, INO1, IPK1, IPT1, IRA2, IRE1, IRO1, ISA1, ISN1, ITR1, ITS1, ITS2, JEM1, JIP5,
KAR2, KAR4, KAR9, KEM1, KEX2, KGD1, KGD2, KIC1, KIP4, KIS2, KRE1, KRE30, KRE6, KRE9, KRR1, KRS1, KTR4, LAB5, LAC1, LCB2, LDG3, LEU3, LEU5, LHS1, LIG4,
LMO1, LPI9, LTE1, LTV1, LYS142, LYS143, MAK16, MAK21, MAK5, MAL2, MAL31, MAS2, MCD4, MCM2, MCM3, MCM6, MCR1, MDG1, MDH1-1, MDJ1, MDL1, MDM34, MDR1, MEA1, MED14,
MED15, MEF2, MEP1, MET1, MET10, MET14, MET16, MET2, MET28, MET3, MET6, MEU1, MFG1, MGE1, MHP1, MIA40, MIG1, MIH1, MIR1, MIS11, MIS12, MKC1, MKK2, MLS1, MMS21,
MNN12, MNN13, MNN14, MNN15, MNN21, MNN22, MNN24, MNN4, MNR2, MNT1, MNT2, MOH1, MPP10, C5_01700W_A, MPT5, MRP17, MRP20, MRPL40, MRPL6, MRPL8, MRPS9, MRR1, MRS4, MRS7, MRT4,
